Pathway figure: Development and Plasticity of the Primary Visual Cortex
Paper: Development and Plasticity of the Primary Visual Cortex. J. Sebastian Espinosa, et al. Neuron. ;75(2):230-249. PMC3612584, F7

Caption: ODP induced by MD in cats and mice has little to no effect on eye-specific projections to the LGNd, but has dramatic effects on cortical function and structure. Diagrams in (A)–(C) depict changes occurring in visual centers in one hemisphere of the brain. Each circle represents a population of neurons. The color and intensity within each circle indicates the response level to the contralateral (red) or ipsilateral (green) eye with binocular responses shown as a mixture of red and green (yellow). Arrows represent information flow between centers of the visual pathway. The size of the arrowhead is proportional to the level of activity. The thickness of the arrow is proportional to the number of connections. Asterisks (*) indicate hypothesized changes that have not yet been experimentally measured.(A) In critical period cats, changes in cortical responses and connections occur faster in upper cortical layers than in cortical layer 4. Moreover, changes in deprived-eye responses and anatomy precede those of the nondeprived eye. Just 1 day of MD results in a reduction of deprived-eye responses and connections in upper cortical layers, but no change in layer 4. After 3 days of MD, deprived-eye responses are now reduced in layer 4 without accompanying structural changes. In addition, there is an increase in nondeprived-eye responses and connections in upper cortical layers, but not layer 4. MD for 6 days produces no further changes in upper cortical layers. However, in layer 4, deprived-eye connections are lost and now accompany the earlier reduction in deprived-eye responses. Additionally, nondeprived-eye responses in layer 4 get stronger, but without accompanying structural changes. Prolonged MD (3 weeks) results in further reduction of deprived-eye responses and connections in upper cortical layers. Nondeprived-eye responses are further increased in upper cortical layers and nondeprived-eye connections are increased in all cortical layers. Alternatively, reopening the deprived eye after brief MD for just 2 days restores responses to baseline levels in all cortical layers and restores connections in upper cortical layers, but is not sufficient to restore layer 4 connections.(B) In critical period mice, changes induced by MD occur slower than in critical period cats, but follow a similar progression. After 3 days of MD, deprived-eye responses and connections are reduced in upper cortical layers. In addition, deprived-eye responses are reduced in layer 4, although to a lesser extent and with little or no structural change. After 6 days of MD, there is an increase in nondeprived-eye responses and connections in upper cortical layers. Deprived-eye connections are also lost in layer 4 and now accompany the earlier reduction in deprived-eye responses. Non-deprived-eye responses in layer 4 also get stronger, but without accompanying structural changes. Prolonged MD (4 weeks), results in further reduction of deprived-eye responses and connections in upper cortical layers. Non-deprived-eye responses are further increased in upper cortical layers and connections are increased in all cortical layers. Alternatively, reopening the deprived eye after brief MD for just 2 days restores responses to baseline levels in all cortical layers and restores connections in upper cortical layers, but is not sufficient to restore layer 4 connections.(C) In adult mice, MD induces qualitatively and quantitatively different changes compared to critical period mice. After 3 days of MD, there are no changes in eye-specific responses or connections. After 7 days of MD, there is an increase in nondeprived-eye responses and connections in upper cortical layers. Nondeprived-eye responses also get stronger in layer 4, but without accompanying structural changes. There are no changes in deprived-eye responses or connections across all layers throughout this period of MD. After reopening the deprived eye, nondeprived-eye responses and connections are restored to baseline levels in all cortical layers.MD = monocular deprivation. BV = binocular vision.
